Candidate Homo sapiens genes, from OCR of the figure and alias matching: RPN1, RPN2, ARC, RP2, IFNG, POMP

Caption: The KEGG proteasome pathway shows involvement of downregulated cytoplasmic. proteins in response to γT3 (green colored boxes) in MDA-MB-231 cells linking the functional role of these proteins to negatively regulate cell proliferation and invasion. (20S proteasome: α2/PSMA2, α6/PSMA1, β1/Psmb6, β2/PSMB7, and β6/PSMB1; regulatory particles: PA28β/PSME2, PA28γ/PSME3; 19S regulatory complex PA700: RPN8/PSMD7, RPN1/PSMD2. (Adapted from KEGG Proteasome Pathway-ko03050 []).
Paper: Advancing the Role of Gamma-Tocotrienol as Proteasomes Inhibitor: A Quantitative Proteomic Analysis of MDA-MB-231 Human Breast Cancer Cells. Premdass Ramdas, et al. Biomolecules. 2020 Jan;10(1):19. PMC7022772, F6
Pathway figure: KEGG proteasome pathway shows involvement of downregulated cytoplasmic
